Diagrammatic representation of CD40-mediated signalling in human dendritic cells (DCs) in response to Per a 10 stimulation
Per a 10 protease activity modulates CD40 expression on dendritic cell surface by nuclear factor-kappaB pathway. C Goel, et al. Clin Exp Immunol. 2015 May;180(2):341-351. PMC4408168, Fig 7
